A KEGG ortholog group

## Pathways
- mRNA surveillance pathway (map03015)

## Functional classification
- KEGG Orthology (KO) > Brite Hierarchies > Protein families: genetic information processing > Messenger RNA biogenesis
- Messenger RNA biogenesis > Eukaryotic type > mRNA surveillance and transport factors > Transport factors > Other transport factors

This ortholog is RNA-binding protein Musashi.
KEGG ortholog K14411
Symbol: MSI

## Genes in model organisms
- Homo sapiens (human): MSI2, DAZAP1, MSI1
- Mus musculus (house mouse): Msi1, Dazap1, Msi2
- Drosophila melanogaster (fruit fly): Hrb27C, Rbp6, msi, Rb97D, Rbp4
- Caenorhabditis elegans (nematode): msi-1
- Saccharomyces cerevisiae (budding yeast): HRP1
- Arabidopsis thaliana (thale cress): RBP1, AT2G33410, AT3G07810, AT4G14300, AT4G26650, AT4G36960, AT5G47620, AT5G55550
- Rattus norvegicus (rat): Msi1, Msi2, Dazap1
- Danio rerio (zebrafish): msi2a, msi2b, msi1b, dazap1
- Schizosaccharomyces pombe (fission yeast): msi2
- Oryza sativa japonica (Japanese rice): 4325826, 4342307, 4343740, 4348867, 4350986

## References
- Gonzalez CI et al. The yeast hnRNP-like protein Hrp1/Nab4 marks a transcript for nonsense-mediated mRNA decay. Mol Cell 5:489-99 (2000) doi:10.1016/S1097-2765(00)80443-8
- Kawahara H et al. Neural RNA-binding protein Musashi1 inhibits translation initiation by competing with eIF4G for PABP. J Cell Biol 181:639-53 (2008) doi:10.1083/jcb.200708004
